Gene involved in starch and sucrose metabolism
Unraveling the mechanisms of fruit abscission in Morus laevigata through multi-omics approaches. Jiahu Yang, et al. Front Plant Sci. 2025;16(NA). PMC12498018, F6

Pathway analysis of gene involved in starch and sucrose metabolism. (A) Biosynthesis pathway of trehalose. (B) Biosynthesis pathway of starch. (C) Biosynthesis and hydrolysis pathway of sucrose. (D) Hydrolysis pathway of starch. (E) Hydrolysis pathway of cellulose

Text mining of the figure suggests these Homo sapiens genes: SS3
